# Ap1g1-Ap2a2-Dcx complex
Organism: Mus musculus
Source: CORUM 5.0

Subunits:
1. Ap1g1
2. Ap2a2
3. Dcx